PTPN1 (Homo sapiens): relations recorded in PhosphoSitePlus

PTPN1 has its phosphorylation controlled by AKT1 [PMID 10480872, 11579209, 18691976, 20615878, 22115753, 22617229 and 15 more]; CDK1 [PMID 8491187, 21712546, 21983960, 23186163, 23312004, 23348582 and 1 more]; CLK1 [PMID 10480872, 11579209, 18691976, 20615878, 22115753, 22617229 and 15 more]; CLK2 [PMID 10480872, 11579209, 18691976, 20615878, 22115753, 22617229 and 15 more]; EGFR [PMID 7693694, 8999839, 9355745, 20562096, 25814448]; PLK1 [PMID 23348582, 25159151]; PRKCA [PMID 8491187, 21406692, 22424773, 22617229, 23186163, 23312004 and 8 more].
PTPN1 has its state changed by EGFR [PMID 7693694, 8999839, 9355745, 9624118, 11297536, 11864611 and 5 more].